Pathway: hydrogen sulfide biosynthesis
Organism: Sodalis glossinidius (strain morsitans)

Class: Sulfur metabolism

Sub-pathway: sulfite from sulfate
Step 1 of 3: Sulfate adenylyltransferase subunit 2, gene cysD (SG0521), UniProt Q2NVM9, EC 2.7.7.4
  sulfate + ATP + H(+) = adenosine 5'-phosphosulfate + diphosphate [RHEA:18133]
  Function: With CysN forms the ATP sulfurylase (ATPS) that catalyzes the adenylation of sulfate producing adenosine 5'-phosphosulfate (APS) and diphosphate, the first enzymatic step in sulfur assimilation pathway. APS synthesis involves the formation of a high-energy phosphoric-sulfuric acid anhydride bond driven by GTP hydrolysis by CysN coupled to ATP hydrolysis by CysD.
  Evidence for the pathway: by sequence model
Step 1 of 3: Sulfate adenylyltransferase subunit 1, gene cysN (SG0522), UniProt Q2NVM8, EC 2.7.7.4
  sulfate + ATP + H(+) = adenosine 5'-phosphosulfate + diphosphate [RHEA:18133]
  Function: With CysD forms the ATP sulfurylase (ATPS) that catalyzes the adenylation of sulfate producing adenosine 5'-phosphosulfate (APS) and diphosphate, the first enzymatic step in sulfur assimilation pathway. APS synthesis involves the formation of a high-energy phosphoric-sulfuric acid anhydride bond driven by GTP hydrolysis by CysN coupled to ATP hydrolysis by CysD.
  Evidence for the pathway: by sequence model
Step 3 of 3: Phosphoadenosine 5'-phosphosulfate reductase, gene cysH (SG0518), UniProt Q2NVN2, EC 1.8.4.8
  [thioredoxin]-disulfide + sulfite + adenosine 3',5'-bisphosphate + 2 H(+) = [thioredoxin]-dithiol + 3'-phosphoadenylyl sulfate [RHEA:11724]
  Location: Cytoplasm
  Function: Catalyzes the formation of sulfite from phosphoadenosine 5'-phosphosulfate (PAPS) using thioredoxin as an electron donor.
  Evidence for the pathway: by sequence model

Sub-pathway: hydrogen sulfide from sulfite (NADPH route)
Step 1 of 1: Sulfite reductase [NADPH] hemoprotein beta-component, gene cysI (SG0517), UniProt Q2NVN3, EC 1.8.1.2
  hydrogen sulfide + 3 NADP(+) + 3 H2O = sulfite + 3 NADPH + 4 H(+) [RHEA:13801]
  Cofactors: siroheme, [4Fe-4S] cluster
  Evidence for the pathway: by sequence model
Step 1 of 1: Sulfite reductase [NADPH] flavoprotein alpha-component, gene cysJ (SG0516), UniProt Q2NVN4, EC 1.8.1.2
  hydrogen sulfide + 3 NADP(+) + 3 H2O = sulfite + 3 NADPH + 4 H(+) [RHEA:13801]
  Cofactors: FAD, FMN
  Evidence for the pathway: by sequence model
